MNXR173285: pyrimidine-nucleoside ribohydrolase

Reaction: pyrimidine + H(+) + beta-D-ribofuranose = Pyrimidine nucleoside + H2O
Mass and charge balanced.
Compounds:
- pyrimidine (MNXM1094080; chebi:16898), C4H4N2, charge 0, SMILES C1=CN=CN=C1
- H(+) (MNXM1; mnx:PROTON), H, charge 1, SMILES [H+]
- beta-D-ribofuranose (MNXM3548; chebi:47002), C5H10O5, charge 0, SMILES OC[C@H]1O[C@@H](O)[C@H](O)[C@@H]1O
- Pyrimidine nucleoside (MNXM730841; keggC:C03169), C9H13N2O4, charge 1, SMILES OC[C@H]1O[C@@H]([N+]2=CC=CN=C2)[C@H](O)[C@@H]1O
- H2O (WATER; mnx:WATER), H2O, charge 0, SMILES [H]O[H]
EC numbers: 3.2.2.8 (ribosylpyrimidine nucleosidase)

The same reaction in each source database:
- ModelSEED rxn15313 (pyrimidine-nucleoside ribohydrolase; R02172): H2O + N-D-Ribosylpyrimidine = H+ + Pyrimidine + beta-D-Ribofuranose
